MNXR204440: reaction in the MetaNetX namespace

Reaction: celecoxib [side 1] = celecoxib [side 2]
Mass and charge balanced. Transport between compartments.
Compounds:
- celecoxib (MNXM46026; chebi:41423), C17H14F3N3O2S, charge 0, SMILES CC1=CC=C(C2=CC(C(F)(F)F)=NN2C2=CC=C(S(N)(=O)=O)C=C2)C=C1

The same reaction in each source database:
- VMH CLCXBte: Celecoxib [cytosol] => Celecoxib [extracellular]
- VMH CLCXBtepp: Celecoxib [cytosol] => Celecoxib [periplasm]
- VMH CLCXBtex: Celecoxib [extracellular] => Celecoxib [periplasm]
